MNXR183222: N-acetyl-D-glucosamine-6-sulfate 6-sulfohydrolase

Reaction: (Gal)2(GlcNAc)2(S)1 + sulfate = (Gal)2(GlcNAc)2(S)2 + H2O
Not balanced or not checked.
Compounds:
- (Gal)2(GlcNAc)2(S)1 (MNXM174017; seedM:cpd21725)
- sulfate (MNXM58; chebi:16189), O4S, charge -2, SMILES O=S(=O)([O-])[O-]
- (Gal)2(GlcNAc)2(S)2 (MNXM174018; seedM:cpd21646)
- H2O (WATER; mnx:WATER), H2O, charge 0, SMILES [H]O[H]

The same reaction in each source database:
- ModelSEED rxn39866 (N-acetyl-D-glucosamine-6-sulfate 6-sulfohydrolase): H2O + (Gal)2(GlcNAc)2(S)2 = Sulfate + (Gal)2(GlcNAc)2(S)1
